Pathway figure: IGFBP-1 hyperphosphorylation in response to leucine deprivation is mediated by the AAR pathway
Paper: IGFBP-1 hyperphosphorylation in response to leucine deprivation is mediated by the AAR pathway. Niyati Malkani, et al. Mol Cell Endocrinol. ;412:182-195. PMC5563670, Figure 8
Candidate Homo sapiens genes, from OCR of the figure and alias matching: MTOR, MAPK3, MAP2K1, MAP2K2, CSNK2A2, IGFBP1, MAPK1, IGF1, CSNK2A1, CSNK2B

Caption: Amino acid limitation causes a decrease in mTOR signaling which leads primarily to an increase in IGFBP-1 secretion. A concurrent induction in the AAR pathway signals an increase in IGFBP-1 secretion and phosphorylation, potentially through CK2, to regulate IGF-I bioavailability and decreased downstream fetal growth.
